MNXR105869: Y+LAT2 Utilized transport

Reaction: L-leucine (MNXM1106761) [side 1] + Na(+) (MNXM27) [side 1] + L-arginine (MNXM739527) [side 2] = L-leucine (MNXM1106761) [side 2] + Na(+) (MNXM27) [side 2] + L-arginine (MNXM739527) [side 1]
Mass and charge balanced. Transport between compartments.
Compounds:
- L-leucine (MNXM1106761; chebi:57427), C6H13NO2, charge 0, SMILES CC(C)C[C@H]([NH3+])C(=O)[O-]
- Na(+) (MNXM27; chebi:29101), Na, charge 1, SMILES [Na+]
- L-arginine (MNXM739527; chebi:32682), C6H15N4O2, charge 1, SMILES NC(=[NH2+])NCCC[C@H]([NH3+])C(=O)[O-]

The same reaction in each source database:
- BiGG r1958 (Y+LAT2 Utilized transport): L-Leucine [cytosol] + Sodium [cytosol] + L-Arginine [extracellular] = L-Arginine [cytosol] + L-Leucine [extracellular] + Sodium [extracellular]
- Rhea 70831: L-leucine(out) + L-arginine(in) + Na(+)(out) = L-leucine(in) + L-arginine(out) + Na(+)(in)
- VMH r1958: Sodium [extracellular] + L-arginine [cytosol] + L-leucine [extracellular] => Sodium [cytosol] + L-arginine [extracellular] + L-leucine [cytosol]
